Reaction: L-alanine + C15812 = C15811 + L-cysteine
Not balanced or not checked.

The same reaction in each source database:
- ModelSEED: L-Cysteine + C15811 = L-Alanine + C15812

Names: L-cysteine:[ThiI] sulfurtransferase; R07460; ATNFS1/ATNIFS1/NFS1/NIFS1 (ARABIOPSIS THALIANA NITROGEN FIXATION S HOMOLOG 1); cysteine desulfurase/ transaminase; ATNFS1/ATNIFS1/NFS1/NIFS1 (ARABIOPSIS THALIANA NITROGEN FIXATION S HOMOLOG 1); R_R07460_c; cysteine desulfurase/ transaminase; cysteine desulfurase
EC numbers: 2.8.1.7 (cysteine desulfurase)
Source identifiers: ModelSEED rxn07292, ModelSEED rxn31336
MetaNetX MNXR135557
